sdc2 (ZFIN:ZDB-GENE-021206-3)
GO-CAM causal activity model. Organism: Danio rerio.

Annotated activities:
- sdc2 acts causally upstream of or within digestive tract development [PMID 19700618]
- sdc2 acts causally upstream of or within sprouting angiogenesis [PMID 14592839]
- sdc2 acts causally upstream of or within supramolecular fiber organization [PMID 19700618]
- sdc2 acts causally upstream of or within epiboly involved in gastrulation with mouth forming second [PMID 22399807]
- sdc2 acts causally upstream of or within cell migration involved in heart development [PMID 19700618]
- sdc2 acts causally upstream of or within Kupffer's vesicle development [PMID 24046323]